Reaction: O2 + L-Ascorbate + 3,4-Dihydroxyphenethylamine <-> H2O + L-Noradrenaline + Dehydroascorbate (SABIO-RK)
Pathways: Tyrosine metabolism; Metabolic pathways
KEGG Reaction: R02535
MetaNetX Reaction: MNXR151684

Also curated for: Gallus gallus EC 1.14.17.1 dopamine beta-monooxygenase (PMID 7326235).